EC 2.7.1.60, N-acylmannosamine kinase (SABIO-RK enzyme)
Other names: ATP:N-acyl-D-mannosamine 6-phosphotransferase; acylmannosamine kinase (phosphorylating); acetylamidodeoxymannokinase; acetylmannosamine kinase; acylaminodeoxymannokinase; acylmannosamine kinase; N-acyl-D-mannosamine kinase; N-acetylmannosamine kinase; ATP:N-acetylmannosamine 6-phosphotransferase
Class: Transferases > Transferring phosphorous-containing groups > Phosphotransferases with an alcohol group as acceptor

Reactions measured:
- ATP + D-Mannose <-> ADP + D-Mannose 6-phosphate
- ATP + D-Glucose <-> ADP + D-Glucose 6-phosphate
- ATP + N-Acyl-D-mannosamine <-> ADP + N-Acyl-D-mannosamine 6-phosphate
- ATP + N-Acetyl-D-mannosamine <-> ADP + N-Acetyl-D-mannosamine 6-phosphate
- ATP + 1,5-Anhydro-D-glucitol <-> ADP + 1,5-Anhydro-D-glucitol 6-phosphate